alpha,alpha-trehalose phosphorylase (configuration-retaining)
Rhea reaction RHEA:16257

Enzyme classification: EC 2.4.1.231, alpha,alpha-trehalose phosphorylase (configuration-retaining)
Equation: alpha,alpha-trehalose + phosphate = alpha-D-glucose + alpha-D-glucose 1-phosphate
Left side:
- alpha,alpha-trehalose [α,α-trehalose]: CHEBI:16551; formula C12H22O11, charge 0; SMILES OC[C@H]1O[C@H](O[C@H]2O[C@H](CO)[C@@H](O)[C@H](O)[C@H]2O)[C@H](O)[C@@H](O)[C@@H]1O
- phosphate [hydrogenphosphate]: CHEBI:43474; formula HO4P, charge -2; SMILES O=P([O-])([O-])O
Right side:
- alpha-D-glucose [α-D-glucose]: CHEBI:17925; formula C6H12O6, charge 0; SMILES OC[C@H]1O[C@H](O)[C@H](O)[C@@H](O)[C@@H]1O
- alpha-D-glucose 1-phosphate [α-D-glucose 1-phosphate(2−)]: CHEBI:58601; formula C6H11O9P, charge -2; SMILES O=P([O-])([O-])O[C@H]1O[C@H](CO)[C@@H](O)[C@H](O)[C@H]1O
Reaction SMILES (left to right): OC[C@H]1O[C@H](O[C@H]2O[C@H](CO)[C@@H](O)[C@H](O)[C@H]2O)[C@H](O)[C@@H](O)[C@@H]1O.O=P([O-])([O-])O>>OC[C@H]1O[C@H](O)[C@H](O)[C@@H](O)[C@@H]1O.O=P([O-])([O-])O[C@H]1O[C@H](CO)[C@@H](O)[C@H](O)[C@H]1O
Status: approved, chemically balanced.
Gene Ontology function: GO:0033832 alpha,alpha-trehalose phosphorylase (configuration-retaining) activity
Cross-references: KEGG R07265; MetaCyc RXN-4441

Enzymes curated in Swiss-Prot (3 proteins, 3 organisms):
- Grifola frondosa (Maitake) (Polyporus frondosus): Trehalose phosphorylase (O75003; experimental; PMID:9763690, PMID:9797287)
- Lentinus sajor-caju (Oyster mushroom) (Pleurotus sajor-caju): TP, Trehalose phosphorylase (Q9UV63; experimental; PMID:12880768)
- Pleurotus pulmonarius (Pale oyster mushroom) (Agaricus pulmonarius): TP, Trehalose phosphorylase (A6YRN9; by similarity)

Literature: PMID:11736665, PMID:12880768, PMID:10393097, PMID:9813313, PMID:18281024, PMID:11389683, PMID:9763690, PMID:11931662, PMID:9797287
